Mitochondrial pathway: TCA-associated
Species: Homo sapiens
Database: MitoCarta3.0 (Rath et al. 2021, PMID:33174596)
Parent terms: is a Carbohydrate metabolism

Members (15):
- ABHD11 (abhydrolase domain containing 11): (matrix)
- ACLY (ATP citrate lyase): (matrix)
- D2HGDH (D-2-hydroxyglutarate dehydrogenase): (matrix)
- FAHD1 (FAH domain containing oxaloacetate decarboxylase 1): (matrix)
- L2HGDH (L-2-hydroxyglutarate dehydrogenase): (inner membrane)
- ME2 (malic enzyme 2): (matrix)
- ME3 (malic enzyme 3): (matrix)
- MPC1 (mitochondrial pyruvate carrier 1): (inner membrane)
- MPC1L (mitochondrial pyruvate carrier 1 like): (inner membrane)
- MPC2 (mitochondrial pyruvate carrier 2): (inner membrane)
- PC (pyruvate carboxylase): (matrix)
- PCK2 (phosphoenolpyruvate carboxykinase 2, mitochondrial): (matrix)
- SFXN5 (sideroflexin 5): (inner membrane)
- SLC25A1 (solute carrier family 25 member 1): (inner membrane)
- SLC25A11 (solute carrier family 25 member 11): (inner membrane)
